A biochemical reaction

Equation:
ITP + Uridine <=> IDP + UMP

Substrate-product pairs:
- ITP / IDP (RC00002)
- UMP / Uridine (RC00017)

Pathways:
- Pyrimidine metabolism (map00240)
- Metabolic pathways (map01100)

The reaction described above: ITP:uridine 5'-phosphotransferase
KEGG reaction R00970

Orthologs:
- uridine kinase (udk, UCK, K00876): human UCKL1, UCK2, UCK1; budding yeast DAS2, URK1; Arabidopsis AT1G26190, UKL3, AT1G73980, UKL2, UKL5, UKL4, UK/UPRT1; E. coli udk
